microcystin YR
Mus musculus, Comparative Toxicogenomics Database, MeSH C065685

Effects on cell and tissue processes:
- [microcystin YR affects glucose homeostasis] which results in decreased abundance of Blood Glucose, in Serum (PMID 33498948)
